Glycine, serine and threonine metabolism
Source: KEGG, through Pathway Commons. Organism: Saccharomyces cerevisiae.
Linked maps: Alanine, aspartate and glutamate metabolism; Aminoacyl-tRNA biosynthesis; Cyanoamino acid metabolism; Cysteine and methionine metabolism; Glycerophospholipid metabolism; Glyoxylate and dicarboxylate metabolism; Lysine biosynthesis; Methane metabolism; Porphyrin and chlorophyll metabolism; Purine metabolism; Pyruvate metabolism; Sphingolipid metabolism; Sulfur metabolism; Valine, leucine and isoleucine biosynthesis
The pairs below are inferred automatically from reactions and complexes. Any citations are for those, not for the pair itself.

Binary relations derived from the pathway's reactions:
- Each of coenzyme A, glycine, 5-aminolevulinic acid is consumed under control of HEM1.
- succinyl-CoA is consumed under control of HEM1 [PMID 1939222, 16121195].
- C00441 is used to produce L-homoserine.
- coenzyme A is used to produce succinyl-CoA [PMID 2188967, 9727038, 11752427, 15946682]; glycine.
- succinyl-CoA is used to produce coenzyme A [PMID 1939222, 9765290, 9765291, 10727444, 13181903, 15234968 and 3 more]; 5-aminolevulinic acid [PMID 1939222, 16121195].
- glycine is used to produce 5-aminolevulinic acid, L-glutamic acid, L-serine, coenzyme A, glyoxylic acid.
- (6S)-5,6,7,8-tetrahydrofolic acid is used to produce ammonia [PMID 6469978]; (6R)-5,10-methylenetetrahydrofolic acid, dihydrolipoylprotein.
- L-homoserine is used to produce C00441.
- O-phospho-L-serine is used to produce L-serine.
- 4-phospho-L-aspartic acid is used to produce ATP, L-aspartic acid.
- L-glutamic acid is used to produce 2-oxoglutaric acid, glycine.
- ammonia is used to produce (6S)-5,6,7,8-tetrahydrofolic acid, L-threonine, S(8)-aminomethyldihydrolipoylprotein.
- hydrogen sulfide is used to produce L-cysteine.
- dihydrolipoylprotein is used to produce (6S)-5,6,7,8-tetrahydrofolic acid, S(8)-aminomethyldihydrolipoylprotein, lipoylprotein.
- Each of L-tryptophan, D-glyceraldehyde 3-phosphate is used to produce Indoleglycerol phosphate, L-serine.
- L-threonine is used to produce 2-oxobutanoic acid, ammonia.
- S(8)-aminomethyldihydrolipoylprotein is used to produce (6R)-5,10-methylenetetrahydrofolic acid, ammonia, dihydrolipoylprotein.
- glyoxylic acid is used to produce 2-oxoglutaric acid, 3-hydroxypyruvic acid, glycine.
- L-alanine is used to produce L-serine, pyruvic acid.
- L-aspartic acid is used to produce 4-phospho-L-aspartic acid.
- L-serine is used to produce 3-hydroxypyruvic acid, D-glyceraldehyde 3-phosphate, L-alanine, L-cystathionine, L-cysteine, L-tryptophan, O-phospho-L-serine, glycine.
- L-cystathionine is used to produce 2-oxobutanoic acid, ammonia [PMID 10212249, 19261609]; L-cysteine, L-homocysteine, L-serine.
- 5-aminolevulinic acid is used to produce glycine, succinyl-CoA.
- L-homocysteine is used to produce L-cystathionine.
- 3-phospho-D-glyceric acid is used to produce 3-Phosphonooxypyruvate [PMID 19235232].
- Indoleglycerol phosphate is used to produce D-glyceraldehyde 3-phosphate, L-tryptophan.
- (6R)-5,10-methylenetetrahydrofolic acid is used to produce (6S)-5,6,7,8-tetrahydrofolic acid, S(8)-aminomethyldihydrolipoylprotein.
- 2-oxobutanoic acid is used to produce L-threonine.
- 3-hydroxypyruvic acid is used to produce L-serine, glyoxylic acid, pyruvic acid.
- 2-oxoglutaric acid is used to produce L-glutamic acid, glyoxylic acid.
- 3-Phosphonooxypyruvate is used to produce 3-phospho-D-glyceric acid.
- pyruvic acid is used to produce 3-hydroxypyruvic acid, L-alanine.
- alpha-amino acid is used to produce 2-oxobutanoic acid, L-cysteine, ammonia.
- HEM1 controls production of 5-aminolevulinic acid, coenzyme A [PMID 1939222, 16121195]; glycine, succinyl-CoA.
- coenzyme A reacts with 5-aminolevulinic acid, carbon dioxide.
- succinyl-CoA reacts with glycine.
- glycine reacts with 2-oxoglutaric acid, 3-hydroxypyruvic acid.
- (6S)-5,6,7,8-tetrahydrofolic acid reacts with S(8)-aminomethyldihydrolipoylprotein.
- 4-phospho-L-aspartic acid reacts with ADP.
- L-glutamic acid reacts with glyoxylic acid.
- ammonia reacts with (6R)-5,10-methylenetetrahydrofolic acid, 2-oxobutanoic acid, dihydrolipoylprotein.
- Each of hydrogen sulfide, glyoxylic acid reacts with L-serine.
- dihydrolipoylprotein reacts with (6R)-5,10-methylenetetrahydrofolic acid.
- carbon dioxide reacts with 5-aminolevulinic acid.
- L-tryptophan reacts with D-glyceraldehyde 3-phosphate.
- L-alanine reacts with 3-hydroxypyruvic acid.
- L-serine reacts with Indoleglycerol phosphate, L-homocysteine, phosphoric acid, pyruvic acid.
- L-cystathionine reacts with alpha-amino acid.

Genes (1): HEM1
Small molecules (38): (6R)-5,10-methylenetetrahydrofolic acid; (6S)-5,6,7,8-tetrahydrofolic acid; 2-oxobutanoic acid; 2-oxoglutaric acid; 3-Phosphonooxypyruvate; 3-hydroxypyruvic acid; 3-phospho-D-glyceric acid; 4-phospho-L-aspartic acid; 5-aminolevulinic acid; ADP; ATP; C00441; D-glyceraldehyde 3-phosphate; Indoleglycerol phosphate; L-alanine; L-aspartic acid; L-cystathionine; L-cysteine; L-glutamic acid; L-homocysteine; L-homoserine; L-serine; L-threonine; L-tryptophan; O-phospho-L-serine; S(8)-aminomethyldihydrolipoylprotein; alpha-amino acid; ammonia; carbon dioxide; coenzyme A; dihydrolipoylprotein; glycine; glyoxylic acid; hydrogen sulfide; lipoylprotein; phosphoric acid; pyruvic acid; succinyl-CoA